Relations of Homo sapiens SLC25A22 in PathBank, through Pathway Commons
These relations were computed from reaction records, so a cited paper may support only one of the underlying steps.

SLC25A22 catalyses a step that follows the step catalysed by AADAT; ABAT [PMID 7721088, 10407778, 14598172, 15304357]; BCAT1 [PMID 6933702, 9165094, 11897791, 14598172, 15592994, 16141215 and 1 more]; GGT6 [PMID 9080, 19463, 2573352, 8813074, 11897791, 15592994 and 5 more]; GOT1 [PMID 2225456, 2241899, 3346220, 6930651, 7113743, 11897791 and 6 more]; NADSYN1 [PMID 11897791, 12547821, 14598172, 15592994, 34679360]; OPLAH [PMID 9516961, 9751079, 11897791, 14598172, 15592994, 34679360]; PSAT1; TAT [PMID 1973834, 11897791, 14598172, 15592994, 16602095, 16640556 and 2 more].
SLC25A22 catalyses a step that precedes the step catalysed by ALDH4A1 [PMID 454616, 2088925, 14598172, 15663181]; GOT2 [PMID 754189, 1973834, 3346220, 4052435, 6930651, 11897791 and 6 more]; OAT [PMID 1737786, 6819292, 9514741, 11897791, 14598172, 15592994 and 1 more].